# HIPK subfamily
Class: enzyme

Members:
1. homeodomain interacting protein kinase 1: HIPK1 (homeodomain interacting protein kinase 1)
2. homeodomain interacting protein kinase 2: HIPK2 (homeodomain interacting protein kinase 2)
3. homeodomain interacting protein kinase 3: HIPK3 (homeodomain interacting protein kinase 3)
4. homeodomain interacting protein kinase 4: HIPK4 (homeodomain interacting protein kinase 4)